(1R,10aS)-1,4,10,10a-tetrahydrophenazine-1-carboxylate (cpd32980) in ModelSEED biochemistry

formula C13H11N2O2, charge -1, mass 227.242; SMILES O=C([O-])[C@@H]1C=CCC2=Nc3ccccc3N[C@H]21; InChIKey RMSOWPIMGWWPCR-PELKAZGASA-M

MetaCyc CPD-19105; ChEBI 131981

Formed in:
- O2 + H+ + (1R,6R)-1,2,5,5a,6,7-hexahydrophenazine-1,6-dicarboxylate => CO2 + H2O2 + (1R,10aS)-1,4,10,10a-tetrahydrophenazine-1-carboxylate (rxn44976)
Consumed in:
- O2 + (1R,10aS)-1,4,10,10a-tetrahydrophenazine-1-carboxylate => H2O2 + (10aS)-10,10a-dihydrophenazine-1-carboxylate (rxn42846, EC 1.10.3.16)
- (1R,10aS)-1,4,10,10a-tetrahydrophenazine-1-carboxylate <=> (1R)-1,4,5,10-tetrahydrophenazine-1-carboxylate (rxn47402)